flavin biosynthesis I (bacteria and plants)

Source: MetaCyc pathway diagram

Identifier: RIBOSYN2-PWY

Processes:
1. GTP + 3 H2O => 2,5-diamino-6-(5-phospho-D-ribosylamino)pyrimidin-4(3H)-one + 2 H+ + formate + diphosphate
   catalysed by: CT_731; GTP cyclohydrolase II; RibA (needs or is activated by Zn2+, Mg2+) (inhibited by diphosphate, guanosine tetraphosphate, XTP); ToxB; AT5G64300
2. H+ + H2O + 2,5-diamino-6-(5-phospho-D-ribosylamino)pyrimidin-4(3H)-one => 5-amino-6-(5-phospho-D-ribosylamino)uracil + ammonium
   catalysed by: RibD; AT4G20960; ToxE
3. NADPH + H+ + 5-amino-6-(5-phospho-D-ribosylamino)uracil => 5-amino-6-(5-phospho-D-ribitylamino)uracil + NADP+
   catalysed by: AT3G47390
4. H2O + 5-amino-6-(5-phospho-D-ribitylamino)uracil => phosphate + ARP
   catalysed by: YbjI; YigB; YcsE [plasma membrane]
5. H+ + 2 6,7-dimethyl-8-(1-D-ribityl)lumazine => ARP + riboflavin
   catalysed by: RibC; riboflavine synthetase; riboflavin synthase (inhibited by riboflavin); RibE
6. D-ribulose 5-phosphate => formate + 1-deoxy-L-glycero-tetrulose 4-phosphate + H+
   catalysed by: 3,4-dihydroxy-2-butanone 4-phosphate synthase; RibB; AT5G64300
7. 1-deoxy-L-glycero-tetrulose 4-phosphate + ARP => H+ + 6,7-dimethyl-8-(1-D-ribityl)lumazine + phosphate + 2 H2O
   catalysed by: chloroplastic 6,7-dimethyl-8-ribityllumazine synthase; 6,7-dimethyl-8-ribityllumazine synthase; RibE; RibH
8. ATP + riboflavin => FMN + H+ + ADP
   catalysed by: bifunctional riboflavin kinase / FMN adenylyltransferase; riboflavin kinase; RibF; RibC; riboflavin kinase [mitochondrial inner membrane]
9. FMN + ATP + H+ => FAD + diphosphate
   catalysed by: RibF; FAD synthetase; RibC; RibL (needs or is activated by Co2+) (inhibited by diphosphate); bifunctional riboflavin kinase / FMN adenylyltransferase
